CPNE1
Organism: Homo sapiens
Identifier: Q99829
Protein name: Copine-1

Regulation collected from pathway and interaction resources:
1. MAP2K1 (Dual specificity mitogen-activated protein kinase kinase 1) acts on CPNE1 [HPRD, PhosphoPoint; PMID 12522145]
2. FOXP3 (Forkhead box protein P3) regulates transcription of CPNE1 [HTRIdb; PMID 20554955]
3. YY1 (Transcriptional repressor protein YY1) induces transcription of CPNE1 [ORegAnno, DoRothEA confidence D; PMID 22951020]
4. Binding partners, no direction known: ACTB [HPRD, SPIKE; PMID 12522145, 16189514]; BCOR [HPRD, SPIKE; PMID 12522145, 16713569]; CPNE4 [HPRD, SPIKE; PMID 12522145, 16189514]; MYCBP [HPRD, SPIKE; PMID 12522145, 16189514]; PDCD6 [HPRD, SPIKE; PMID 12522145, 16189514]

Intercellular roles and location: intracellular, plasma membrane